MNXR136457: rbs_163

Reaction: hydroquinone O-beta-D-glucopyranoside (MNXM1371473) [side 1] + BglP-EIIBC-phosphate (MNXM8343) [side 2] = arbutin 6-phosphate (MNXM2806) [side 2] + BglP-EIIBC (MNXM8342) [side 2]
Not balanced or not checked. Transport between compartments.
Compounds:
- hydroquinone O-beta-D-glucopyranoside (MNXM1371473; chebi:18305), C12H16O7, charge 0, SMILES OC[C@H]1O[C@@H](OC2=CC=C(O)C=C2)[C@H](O)[C@@H](O)[C@@H]1O
- BglP-EIIBC-phosphate (MNXM8343; seedM:cpd16148)
- arbutin 6-phosphate (MNXM2806; chebi:60929), C12H15O10P, charge -2, SMILES O=P([O-])([O-])OC[C@H]1O[C@@H](OC2=CC=C(O)C=C2)[C@H](O)[C@@H](O)[C@@H]1O
- BglP-EIIBC (MNXM8342; seedM:cpd16149)

The same reaction in each source database:
- ModelSEED rxn11066 (rbs_163): Ursin [inside] + BglP-EIIBC-phosphate [outside] = Arbutin-6P [outside] + BglP-EIIBC [outside]
